E3 ubiquitin ligase: Stub1 (STIP1 homology and U-box containing protein 1)
Species: Rattus norvegicus
Database: UbiBrowser, known E3 ligase substrates
Description: E3 family: UBOX

Substrates (1):
- Arc (activity-regulated cytoskeleton-associated protein): CHIP promotes Wnt signaling and regulates Arc stability by recruiting and polyubiquitinating LEF1 or Arc; PMID 33431799
